MNXR203716: reaction in the MetaNetX namespace

Reaction: didehydrocampesine A (MNXM1412535) + H(+) (MNXM1) + 2 H2O (WATER) = L-valinal (MNXM1412579) + L-tryptophanal (MNXM1412580)
Mass and charge balanced.
Compounds:
- didehydrocampesine A (MNXM1412535; chebi:233013), C16H20N3, charge 1, SMILES CC(C)[C@H]1C=N[C@@H](CC2=CNC3=C2C=CC=C3)C=[NH+]1
- H(+) (MNXM1; mnx:PROTON), H, charge 1, SMILES [H+]
- H2O (WATER; mnx:WATER), H2O, charge 0, SMILES [H]O[H]
- L-valinal (MNXM1412579; chebi:233077), C5H12NO, charge 1, SMILES CC(C)[C@H]([NH3+])C=O
- L-tryptophanal (MNXM1412580; chebi:233078), C11H13N2O, charge 1, SMILES [NH3+][C@H](C=O)CC1=CNC2=C1C=CC=C2

The same reaction in each source database:
- Rhea 83459: L-tryptophanal + L-valinal = didehydrocampesine A + 2 H2O + H(+)
